Digalactosyldiacylglycerol (1-(9Z)-octadecenoyl,2-(7Z,10Z)-hexadecadienoyl, 18:1(9Z)/16:2(7Z,10Z)) (cpd30237) in ModelSEED biochemistry

Formed in:
- 4 NADPH + O2 + Oxidizedferredoxin + Digalactosyldiacylglycerol (1-(9Z)-octadecenoyl,2-(7Z)-hexadecenoyl, 18:1(9Z)/16:1(7Z)) <=> 2 H2O + 4 NADP + Reducedferredoxin + Digalactosyldiacylglycerol (1-(9Z)-octadecenoyl,2-(7Z,10Z)-hexadecadienoyl, 18:1(9Z)/16:2(7Z,10Z)) (rxn34924)
Consumed in:
- 4 NADPH + O2 + Oxidizedferredoxin + Digalactosyldiacylglycerol (1-(9Z)-octadecenoyl,2-(7Z,10Z)-hexadecadienoyl, 18:1(9Z)/16:2(7Z,10Z)) <=> 2 H2O + 4 NADP + Reducedferredoxin + Digalactosyldiacylglycerol (1-(9Z)-octadecenoyl,2-(4Z,7Z,10Z)-hexadecatrienoyl, 18:1(9Z)/16:3(4Z,7Z,10Z)) (rxn34892)
- H2O + Digalactosyldiacylglycerol (1-(9Z)-octadecenoyl,2-(7Z,10Z)-hexadecadienoyl, 18:1(9Z)/16:2(7Z,10Z)) <=> Galactose + Monogalactosyldiacylglycerol (1-(9Z)-octadecenoyl,2-(7Z,10Z)-hexadecadienoyl, 18:1(9Z)/16:2(7Z,10Z)) (rxn34901)
- 4 NADPH + O2 + Oxidizedferredoxin + Digalactosyldiacylglycerol (1-(9Z)-octadecenoyl,2-(7Z,10Z)-hexadecadienoyl, 18:1(9Z)/16:2(7Z,10Z)) <=> 2 H2O + 4 NADP + Reducedferredoxin + Digalactosyldiacylglycerol (1-(9Z)-octadecenoyl,2-(7Z,10Z,13Z)-hexadecatrienoyl, 18:1(9Z)/16:3(7Z,10Z,13Z)) (rxn34916)
- 4 NADPH + O2 + Oxidizedferredoxin + Digalactosyldiacylglycerol (1-(9Z)-octadecenoyl,2-(7Z,10Z)-hexadecadienoyl, 18:1(9Z)/16:2(7Z,10Z)) <=> 2 H2O + 4 NADP + Reducedferredoxin + Digalactosyldiacylglycerol (1-(9Z,12Z)-octadecadienoyl,2-(7Z,10Z)-hexadecadienoyl, 18:2(9Z,12Z)/16:2(7Z,10Z)) (rxn34928)